Heart valve formation enabled by bmp16 Drer
GO-CAM causal activity model. Organism: Danio rerio.

Activities:
1. activity of bmp16 [PMID 41828338]
   is causally upstream of or within heart valve morphogenesis [PMID 41828338]

Gene products: bmp16